Reaction: H2O + Phe-Pro <-> L-Proline + L-Phenylalanine (SABIO-RK)
MetaNetX Reaction: MNXR130374

Lactococcus lactis: Xaa-Pro dipeptidase (EC 3.4.13.9), pepQ (A8WBX8). Source: Characterization of recombinant prolidase from Lactococcus lactis- changes in substrate specificity by metal cations, and allosteric behavior of the peptidase (PMID 18070105).
  H2O + Phe-Pro => L-Phenylalanine + L-Proline; cofactor Mn2+; recombinant; pH 6.5, 50 °C; kcat 37.68 s^-1, concentration(Mn2+) 0.001 M, concentration(Phe-Pro) 0.002 M
  H2O + Phe-Pro => L-Phenylalanine + L-Proline; cofactor Zn2+; recombinant; pH 6.5, 50 °C; kcat 59 s^-1, concentration(Phe-Pro) 0.002 M, concentration(Zn2+) 0.001 M